The mechanism of Wnt-mediated suppression of osteoclast differentiation
Wnt Signaling Inhibits Osteoclast Differentiation by Activating Canonical and Noncanonical cAMP/PKA Pathways. Megan M Weivoda, et al. J Bone Miner Res. ;31(1):65-75. PMC4758681, F6

Model for the mechanism of Wnt-mediated suppression of osteoclast differentiation. Wnt interactions with Fzd and Lrp5/6 co-receptors leads to activation of both canonical (β-catenin-driven) and cAMP/PKA signaling pathways. The cAMP/PKA pathway blocks osteoclast differentiation of early osteoclast progenitors by PKA-mediated phosphorylation of NFATc1, which masks its nuclear localization signal, preventing nuclear accumulation. Lrp = low-density lipoprotein receptor related protein; Gsk = glycogen synthase kinase; NFATc1 = nuclear factor of activated T cells, cytoplasmic 1; A-KAP = Akinase anchoring protein; Fzd = frizzled.

Candidate Homo sapiens genes, from OCR of the figure and alias matching: LRP5, LRP6, APC, CTNNB1, NFATC1
